Reaction: H2O + GT1b <-> N-Acetylneuraminate + GD1b (SABIO-RK)
KEGG Reaction: R05117
MetaNetX Reaction: MNXR149138
Rhea Reaction: 47860 47863 47861 47862

Homo sapiens: exo-alpha-sialidase (EC 3.2.1.18).
  H2O + GT1b => N-Acetylneuraminate + GD1b; recombinant; pH 3.8, 37 °C; Vmax 2.983e-07 mol s^-1 g^-1, concentration(GT1b) 3e-05 to 0.0006 M, Km(GT1b) 0.000125 M, concentration(unknown compound) 0.25 mg/ml, concentration(Triton X-100) 0.001
Homo sapiens: exo-alpha-sialidase (EC 3.2.1.18). Source: Human brain sialidase (PMID 4994328).
  GT1b + H2O => N-Acetylneuraminate + GD1b; tissue cerebral cortex; pH 4.4, 37 °C; Km(GT1b) 1.2e-05 M, Vmax 9.722e-12 mol/s
Homo sapiens: exo-alpha-sialidase (EC 3.2.1.18), NEU3 (Q9UQ49). Source: Identification and expression of NEU3, a novel human sialidase associated to the plasma membrane (PMID 10861246).
  H2O + GT1b => N-Acetylneuraminate + GD1b; recombinant; pH 3.8, 37 °C; concentration(GT1b) 3e-05 to 0.0006 M, Vmax 1.117e-07 mol s^-1 g^-1, concentration(unknown compound) 0.25 mg/ml, Km(GT1b) 0.00013 M
Homo sapiens: exo-alpha-sialidase (EC 3.2.1.18), NEU2 (Q9Y3R4). Source: Properties of recombinant human cytosolic sialidase HsNEU2. The enzyme hydrolyzes monomerically dispersed GM1 ganglioside molecules (PMID 14613940).
  GT1b + H2O => GD1b + N-Acetylneuraminate; rate law Michaelis-Menten; recombinant; pH 5.6, 37 °C; concentration(unknown compound) 0.0002 mg/ml, Km(GT1b) 0.00062 M, Vmax 0.002217 mol s^-1 g^-1
  GT1b + H2O => N-Acetylneuraminate + GD1b; rate law Michaelis-Menten; recombinant; pH 7, 37 °C; Km(GT1b) 0.00062 M, concentration(unknown compound) 0.0015 mg/ml, Vmax 0.0002917 mol s^-1 g^-1
  GT1b + H2O => GD1b + N-Acetylneuraminate; rate law Michaelis-Menten; recombinant; pH 5.6, 37 °C; Vmax 0.003167 mol s^-1 g^-1, Km(GT1b) 0.00038 M, concentration(unknown compound) 0.0002 mg/ml
  H2O + GT1b => GD1b + N-Acetylneuraminate; rate law Michaelis-Menten; recombinant; pH 7, 37 °C; Km(GT1b) 0.00038 M, Vmax 0.0004533 mol s^-1 g^-1, concentration(unknown compound) 0.0015 mg/ml